Type: synthetic organic

Targets:
1. Thyroid hormone receptor-α [THRA] (agonist, selective; pIC50 7.6; human; PMID 12699376)
2. Thyroid hormone receptor-β [THRB] (agonist, selective; pIC50 9.0; human; PMID 12888625)

Ligand: KB-141